ADARB1 (adenosine deaminase, RNA-specific, B1)
Signalling relations curated in SPIKE. Organism: Homo sapiens.

- Downstream: ADARB1 inhibits (-) MIR142. Editing of pri-miR-142, the precursor of miRNA-142, expressed in hematopoietic tissues, resulted in suppression of its processing by Drosha. The edited pri-miR-142 was degraded by Tudor-SN, a component of RISC and also a ribonuclease specific to inosine-containing dsRNAs [Yang 2006, PMID 16369484]
- Interacts with: MOB1A (IP) [PMID 17353931]